SHIN_COL-0(R)/COL-0(D)_PIFQ(D)/COL-0(D)_DN
Arabidopsis thaliana, PlantGSEA

Down-regulated of shared DEGs between Col-0(R)/Col-0(D) and pifQ(D)/Col-0(D) (Table S1 PubmedID:19380720)

PIF3 is a phytochrome-interacting basic helix¨Cloop¨Chelix transcription factor that negatively regulates light responses, including hypocotyl elongation, cotyledon opening, and hypocotyl negative gravitropism. However, the role of PIF3 in chlorophyll biosynthesis has not been clearly defined. Here, we show that PIF3 also negatively regulates chlorophyll biosynthesis by repressing biosynthetic genes in the dark. Consistent with the gene expression patterns, the etiolated pif3 mutant accumulated a higher amount of protochlorophyllide and was bleached severely when transferred into light. The photobleaching phenotype of pif3 could be suppressed by the gun5 mutation and mimicked by overexpression of GUN5. When 4 negative phytochrome-interacting protein genes (PIF1, PIF3, PIF4, and PIF5) were mutated, the resulting quadruple mutant seedlings displayed constitutive photomorphogenic phenotypes, including short hypocotyls, open cotyledons, and disrupted hypocotyl gravitropism in the dark. Microarray analysis further confirmed that the dark-grown quadruple mutant has a gene expression pattern similar to that of red light-grown WT. Together, our Data indicate that 4 phytochrome-interacting proteins are required for skotomorphogenesis and phytochromes activate photomorphogenesis by inhibiting these factors

Authors: Liming Lai and Xijin Ge
Collection: Literature

Genes (158):
OLEO3, GRF2, AT1G70270, AT4G12410, FAF2, AT4G28410, AT4G35070, KCS12, AT1G60060, AT3G05920, PIP2;4, AT4G26460, HEC2, CBSX5, AT5G05965, AT4G06744, AT2G35760, AT1G49570, PDC3, AT3G51400, GRF7, AT3G21330, CIB1, AT5G10770, RL5,
AT1G53690, MYB10, CEL2, AT5G66590, HB52, AT4G22460, AT4G13790, ARF18, SULTR3;1, CER1, AT3G20180, AT2G25130, AT2G39855, AT4G35720, AT1G76240, ABCG15, EXPA9, IBH1, AT5G51670, AT1G48820, AT3G54510, RD20, AT1G35710, GATL10, GH9C3,
ACS5, FAR8, VDD, AT5G04120, AT5G66650, AT4G26390, AZI1, AT4G25260, CYP96A5, IQD13, GLIP7, AT4G34770, AT5G42690, AT2G41480, AT4G13210, AT4G12520, FAR5, AT1G62510, ABCG33, AT1G72290, AHL20, AT5G09370, AT3G17580, CAMBP25, AT5G19890,
AT4G16670, GH9B13, AT1G10140, GH9B8, HB-2, AT1G77200, UMAMIT36, AT5G02540, AT1G15760, CYS2, HSD5, XERICO, CYP86A4, AT2G43610, AT5G02580, AT4G30180, AT2G40250, AT5G39240, AT1G34630, AT2G39980, AT3G29410, AT1G72200, GH9B12, EARLI1, ADS1,
AT4G16442, AT5G57760, VIT1, ATPMEPCRD, AT5G06570, AT4G11290, bbx23, HLS1, AT2G19660, AT4G36430, AT1G60610, PIL2, AT4G12500, AT5G14360, FLP1, CKX5, AT1G20790, TUB1, AT5G48900, AT1G34110, KDR, AT5G07030, AT1G58410, AT5G24580, MYBC1,
AT4G11610, GolS7, AT3G54830, GH9B1, LSH10, BOR1, WNK3, AT1G17430, AT3G60650, AT2G37670, AT2G28780, KT5, ST2A, DAA1, PRE5, LOG5, AT3G49970, HFR1, MGL, PIL1, AT3G55940, AT3G43270, COPT3, AT4G09530, IAA29,
AT1G15620, EDF3, AT1G77330, AT1G16850, BBX28, AT3G10290, NAP, SNRK2.5
